MNXR137121: N-Acetyl-L-glutamate transport via proton symport

Reaction: 2 PMF [side 1] + N-acetyl-L-glutamate [side 1] = 2 PMF [side 2] + N-acetyl-L-glutamate [side 2]
Mass and charge balanced. Transport between compartments.
Compounds:
- PMF (MNXM01; mnx:PMF), H, charge 1, SMILES [H+]
- N-acetyl-L-glutamate (MNXM1370620; chebi:44337), C7H9NO5, charge -2, SMILES CC(=O)N[C@@H](CCC(=O)[O-])C(=O)[O-]

The same reaction in each source database:
- ModelSEED rxn12612 (N-Acetyl-L-glutamate transport via proton symport): 2 H+ [outside] + N-Acetyl-L-glutamate [outside] = 2 H+ [inside] + N-Acetyl-L-glutamate [inside]
